1,2-di-(9Z-octadecenoyl)-glycerol + CDP-choline = 1,2-di-(9Z-octadecenoyl)-sn-glycero-3-phosphocholine + CMP + H(+)
Rhea reaction RHEA:44288

Left side:
- 1,2-di-(9Z-octadecenoyl)-glycerol [1,2-dioleoylglycerol]: CHEBI:52323; formula C39H72O5, charge 0; SMILES CCCCCCCC/C=C\CCCCCCCC(=O)OCC(CO)OC(=O)CCCCCCC/C=C\CCCCCCCC
- CDP-choline [CDP-choline(1−)]: CHEBI:58779; formula C14H25N4O11P2, charge -1; SMILES C[N+](C)(C)CCOP(=O)([O-])OP(=O)([O-])OC[C@H]1O[C@@H](n2ccc(N)nc2=O)[C@H](O)[C@@H]1O
Right side:
- 1,2-di-(9Z-octadecenoyl)-sn-glycero-3-phosphocholine [1,2-dioleoyl-sn-glycero-3-phosphocholine]: CHEBI:74669; formula C44H84NO8P, charge 0; SMILES CCCCCCCC/C=C\CCCCCCCC(=O)OC[C@H](COP(=O)([O-])OCC[N+](C)(C)C)OC(=O)CCCCCCC/C=C\CCCCCCCC
- CMP [cytidine 5'-monophosphate(2−)]: CHEBI:60377; formula C9H12N3O8P, charge -2; SMILES Nc1ccn([C@@H]2O[C@H](COP(=O)([O-])[O-])[C@@H](O)[C@H]2O)c(=O)n1
- H(+) [hydron]: CHEBI:15378; formula H, charge 1; SMILES [H+]
Reaction SMILES (left to right): CCCCCCCC/C=C\CCCCCCCC(=O)OCC(CO)OC(=O)CCCCCCC/C=C\CCCCCCCC.C[N+](C)(C)CCOP(=O)([O-])OP(=O)([O-])OC[C@H]1O[C@@H](N2C=CC(N)=NC2=O)[C@H](O)[C@@H]1O>>CCCCCCCC/C=C\CCCCCCCC(=O)OC[C@H](COP(=O)([O-])OCC[N+](C)(C)C)OC(=O)CCCCCCC/C=C\CCCCCCCC.NC1=NC(=O)N([C@@H]2O[C@H](COP(=O)([O-])[O-])[C@@H](O)[C@H]2O)C=C1.[H+]
Status: approved, chemically balanced.

Enzymes curated in Swiss-Prot (1 proteins, 1 organisms):
- Saccharomyces cerevisiae (strain ATCC 204508 / S288c) (Baker's yeast): EPT1, Choline/ethanolaminephosphotransferase 1 (P22140; physiological direction left-to-right; experimental; PMID:1847919)

Literature: PMID:1847919
